Organism: Homo sapiens
Source: CellChatDB complex, pathway

Members (22):
1. DRD1, DRD2, DRD3, DRD4, DRD5, HTR1A, HTR1B, HTR1D, HTR1E, HTR1F, HTR2A, HTR2B, HTR2C, HTR3A, HTR3B, HTR3C, HTR3D, HTR3E, HTR4, HTR5A, HTR6, HTR7

Category: SerotoninDopamin